Organism: Homo sapiens
Source: CollecTRI
Content: signed transcription factor to target gene interactions collected from curated and text-mined resources

Activated targets (1):
- ATF1 (activating transcription factor 1): TRRUST; PMID 17565989

Repressed targets (1):
- MUC1 (mucin 1, cell surface associated): TRRUST; PMID 17717071

Targets with no sign in the literature, counted as activated by default (2):
- ESR1 (estrogen receptor 1): TRRUST; PMID 22174013
- STAT3 (signal transducer and activator of transcription 3): TRRUST; PMID 16098628

Transcription factor: PIAS3 (protein inhibitor of activated STAT 3)
